D-galactarolactone isomerase (EC 5.4.1.4): catalytic mechanism

Catalyses the isomerisation of D-galactaro-1,5-lactone to D-galactaro-1,4-lactone. This is a step in the oxidative degradation pathway of D-galacturonate, which allows Agrobacterium tumefaciens to utilise D-galacturonate as a sole carbon source. This enzyme belongs to the amidohydrolase superfamily. Unlike many members of the amidohydrolase superfamily, this protein does not require a divalent metal for its lactonase activity
Reference protein: D-galactarolactone isomerase, Atu3138 (A9CEQ7) of Agrobacterium fabrum (strain C58 / ATCC 33970) (Agrobacterium tumefaciens (strain C58))
Reaction: D-galactaro-1,5-lactone(1-) (CHEBI:83383) => D-galactaro-1,4-lactone(1-) (CHEBI:85317)

Catalytic residues:
- Asn240 (Asn240 in PDB 4mup chain A, CATH 3.20.20.140): electrostatic stabiliser, enhance reactivity

Mechanism proposal 1 (rating 3 of 3): The substrate undergoes auto-catalytic formation of the oxygen bridge, activated by Asn240. The formed oxyanion then collapses to form the five membered ring. The modest rate enhancement over the non-enzymatic reaction is thought to come from the preferential binding of the boat conformer of the delta-lactone ring to enforce the proximity of the 4-OH group and the lactone carbonyl group.
Step 1. The hydroxyl group opposite the lactone carbonyl initiates a nucleophilic attack to form the cyclic intermediate.
Step 2. The oxyanion collapses to form the 5-membered ring with deprotonation of the bridging oxygen.
Chemical components: cyclisation, intramolecular nucleophilic addition, overall product formed, decyclisation, overall reactant used, intramolecular elimination
References: Galactaro δ-Lactone Isomerase: Lactone Isomerization by a Member of the Amidohydrolase Superfamily (PMID:24450804)
